Pathway figure: Simplistic view of methanogenesis and biochemical reactions involved acetate and acetyl-CoA
Paper: First Observation of an Acetate Switch in a Methanogenic Autotroph (Methanococcus maripaludis S2). Chi Hung Vo, et al. Microbiol Insights. 2020;13:1178636120945300. PMC7416134, Figure 3

Caption: Simplistic view of methanogenesis and biochemical reactions involved acetate and acetyl-CoA. Methanogenesis is shown in the rectangle with solid line border. Grey background indicates the reductive acetyl-CoA pathway. Acetate dissimilation and assimilation were shown. Hypothetical pathways were indicated as dotted lines. Enzymes involved in the Wolfe cycle were not included. Metabolites: acetyl-CoA indicates acetyl coenzyme A; acetyl-AMP, acetyladenylate; ADP, adenosine diphosphate; AMP, adenosine monophosphate; ATP, adenosine triphosphate; Fdrd2-, reduced ferredoxin; Fdox, oxidised ferredoxin; MFR, methanofuran; H4MPT, tetrahydromethanopterin; HS-CoA, coenzyme A; HS-CoB, coenzyme B; HS-CoM, coenzyme M; Pi, inorganic phosphate; PPi, inorganic pyrophosphate. Enzymes (bolded): Acd, ADP-forming acetyl-CoA synthetase; Acs, AMP-forming acetate-CoA ligase; CODH/ACS, carbon monoxide dehydrogenase/acetyl-CoA synthase complex; Pfor, pyruvate: ferredoxin oxidoreductase.
